# ZFP5 regulon

Organism: Arabidopsis thaliana
Source: AGRIS AtRegNet

Targets (2):
- PHB (AT2G34710), Homeobox-leucine zipper family protein / lipid-binding START domain-containing protein: direct, Taylor-Teeples et al. 2014, PMID 25533953
- REV (AT5G60690), Homeobox-leucine zipper family protein / lipid-binding START domain-containing protein: direct, Taylor-Teeples et al. 2014, PMID 25533953

Regulator gene: AT1G10480, zinc finger protein 5
